Candidate Homo sapiens genes, from OCR of the figure and alias matching: XYLT2, B4GALT7, B3GALT6, CHPF, ST3GAL2, EXTL2, EXT2, DSE, CHST12, CHST7, CHST14, UST, NDST2, GLCE, HS6ST1, HPSE, HPSE2, IDS, GALNS, IDUA, ARSB, GNS, HYAL1, HYAL4, HYAL2, HYAL3, SGSH, HEXA, HEXB, HGSNAT, GUSB, NAGLU

Caption: A scheme for GAG biosynthesis (chondroitin/dermatan and heparan sulfate synthesis and keratan sulfate synthesis pathway) (A) and degradation (B). Genes whose expression in both the microarray and real-time qRT-PCR analyses is stimulated in HDFa cells by genistein are shaded in black, and genes whose expression is inhibited by genistein are shaded in gray.
Paper: The Phytoestrogen Genistein Modulates Lysosomal Metabolism and Transcription Factor EB (TFEB) Activation. Marta Moskot, et al. J Biol Chem. 2014 Jun 13;289(24):17054-17069. PMC4059147, FIGURE 5
Pathway figure: Scheme for GAG biosynthesis (chondroitin/dermatan and heparan sulfate synthesis and keratan sulfate synthesis pathway) (A) and degradation (B)
